Organism: Homo sapiens
Source: DIANA-TarBase

Experimentally supported targets (132):
- BTBD8 (BTB domain containing 8)
- U2AF1 (U2 small nuclear RNA auxiliary factor 1)
- ZC3H11A (zinc finger CCCH-type containing 11A)
- PPFIBP1 (PPFIB scaffold protein 1)
- NCOA7 (nuclear receptor coactivator 7)
- DMXL1 (Dmx like 1)
- VWF (von Willebrand factor)
- HSP90AB1 (heat shock protein 90 alpha family class B member 1)
- CAAP1 (caspase activity and apoptosis inhibitor 1)
- SERGEF (secretion regulating guanine nucleotide exchange factor)
- EAPP (E2F associated phosphoprotein)
- SYNE1 (spectrin repeat containing nuclear envelope protein 1)
- PPP4R3B (protein phosphatase 4 regulatory subunit 3B)
- KLHL42 (kelch like family member 42)
- SEC62 (SEC62 preprotein translocation factor)
- ANKHD1-EIF4EBP3 (ANKHD1-EIF4EBP3 readthrough)
- SPATA2 (spermatogenesis associated 2)
- PHF3 (PHD finger protein 3)
- SLC39A14 (solute carrier family 39 member 14)
- SETD1B (SET domain containing 1B, histone lysine methyltransferase)
- AFG2B (AAA ATPase AFG2B)
- PITPNA (phosphatidylinositol transfer protein alpha)
- ZNF257 (zinc finger protein 257)
- BOD1L1 (biorientation of chromosomes in cell division 1 like 1)
- CENPQ (centromere protein Q)
- ANPEP (alanyl aminopeptidase, membrane)
- NSRP1 (nuclear speckle splicing regulatory protein 1)
- MYSM1 (Myb like, SWIRM and MPN domains 1)
- GFPT1 (glutamine--fructose-6-phosphate transaminase 1)
- DNAJB11 (DnaJ heat shock protein family (Hsp40) member B11)
- METTL25 (methyltransferase like 25)
- ZCCHC2 (zinc finger CCHC-type containing 2)
- STT3B (STT3 oligosaccharyltransferase complex catalytic subunit B)
- CPEB4 (cytoplasmic polyadenylation element binding protein 4)
- CITED2 (Cbp/p300 interacting transactivator with ED-rich tail 2)
- SPEN (spen family transcriptional repressor)
- ERC1 (ELKS/RAB6-interacting/CAST family member 1)
- SMNDC1 (survival motor neuron domain containing 1)
- SEC11C (SEC11 homolog C, signal peptidase complex subunit)
- DUSP16 (dual specificity phosphatase 16)
- WRN (WRN RecQ like helicase)
- AKTIP (AKT interacting protein)
- ZNF92 (zinc finger protein 92)
- ETNK1 (ethanolamine kinase 1)
- ANXA7 (annexin A7)
- LRRC8D (leucine rich repeat containing 8 VRAC subunit D)
- ANXA5 (annexin A5)
- INO80D (INO80 complex subunit D)
- GPD2 (glycerol-3-phosphate dehydrogenase 2)
- CEMIP2 (cell migration inducing hyaluronidase 2)
- MLLT10 (MLLT10 histone lysine methyltransferase DOT1L cofactor)
- BEX2 (brain expressed X-linked 2)
- PARP1 (poly(ADP-ribose) polymerase 1)
- SPATA6 (spermatogenesis associated 6)
- VPS13C (vacuolar protein sorting 13 homolog C)
- ARNT (aryl hydrocarbon receptor nuclear translocator)
- MAN2B2 (mannosidase alpha class 2B member 2)
- MBTPS1 (membrane bound transcription factor peptidase, site 1)
- NCOA1 (nuclear receptor coactivator 1)
- SCG5 (secretogranin V)
- GLS (glutaminase)
- MRPL1 (mitochondrial ribosomal protein L1)
- WDR47 (WD repeat domain 47)
- SEC23A (SEC23 homolog A, COPII component)
- NKTR (natural killer cell triggering receptor)
- KMT2C (lysine methyltransferase 2C)
- FLNB (filamin B)
- CLINT1 (clathrin interactor 1)
- CEP350 (centrosomal protein 350)
- SUPT6H (SPT6 homolog, histone chaperone and transcription elongation factor)
- LTV1 (LTV1 ribosome biogenesis factor)
- DSP (desmoplakin)
- ZMPSTE24 (zinc metallopeptidase STE24)
- DST (dystonin)
- KDM6A (lysine demethylase 6A)
- CAND1 (cullin associated and neddylation dissociated 1)
- AARS1 (alanyl-tRNA synthetase 1)
- GIGYF1 (GRB10 interacting GYF protein 1)
- ERCC5 (ERCC excision repair 5, endonuclease)
- ASXL3 (ASXL transcriptional regulator 3)
- UBE3A (ubiquitin protein ligase E3A)
- BRPF1 (bromodomain and PHD finger containing 1)
- SPG11 (SPG11 vesicle trafficking associated, spatacsin)
- YTHDC1 (YTH N6-methyladenosine RNA binding protein C1)
- SMARCA5 (SNF2 related chromatin remodeling ATPase 5)
- ITGAV (integrin subunit alpha V)
- JMJD1C (jumonji domain containing 1C)
- MORF4L2 (mortality factor 4 like 2)
- LYST (lysosomal trafficking regulator)
- PSMA3 (proteasome 20S subunit alpha 3)
- IQGAP1 (IQ motif containing GTPase activating protein 1)
- YWHAG (tyrosine 3-monooxygenase/tryptophan 5-monooxygenase activation protein gamma)
- ADAM17 (ADAM metallopeptidase domain 17)
- EIF5 (eukaryotic translation initiation factor 5)
- AP2B1 (adaptor related protein complex 2 subunit beta 1)
- UBC (ubiquitin C)
- ZNF396 (zinc finger protein 396)
- STOX2 (storkhead box 2)
- MSI2 (musashi RNA binding protein 2)
- IFRD1 (interferon related developmental regulator 1)
- NIPBL (NIPBL cohesin loading factor)
- SCG2 (secretogranin II)
- XPO1 (exportin 1)
- SPECC1 (sperm antigen with calponin homology and coiled-coil domains 1)
- SPTBN1 (spectrin beta, non-erythrocytic 1)
- SIRPA (signal regulatory protein alpha)
- EDRF1 (erythroid differentiation regulatory factor 1)
- DNAJC5 (DnaJ heat shock protein family (Hsp40) member C5)
- CHD3 (chromodomain helicase DNA binding protein 3)
- RNF180 (ring finger protein 180)
- PCM1 (pericentriolar material 1)
- ZBTB11 (zinc finger and BTB domain containing 11)
- RBM6 (RNA binding motif protein 6)
- GGA2 (golgi associated, gamma adaptin ear containing, ARF binding protein 2)
- N4BP2 (NEDD4 binding protein 2)
- VEGFA (vascular endothelial growth factor A)
- CD46 (CD46 molecule)
- YES1 (YES proto-oncogene 1, Src family tyrosine kinase)
- JPT2 (Jupiter microtubule associated homolog 2)
- TP53INP1 (tumor protein p53 inducible nuclear protein 1)
- COPS2 (COP9 signalosome subunit 2)
- EIF4G1 (eukaryotic translation initiation factor 4 gamma 1)
- MKRN1 (makorin ring finger protein 1)
- CD44 (CD44 molecule (IN blood group))
- SPTAN1 (spectrin alpha, non-erythrocytic 1)
- IPMK (inositol polyphosphate multikinase)
- ACSS2 (acyl-CoA synthetase short chain family member 2)
- PRUNE2 (prune homolog 2 with BCH domain)
- TMEM181 (transmembrane protein 181)
- TTN (titin)
- RING1 (ring finger protein 1)
- DNAJC2 (DnaJ heat shock protein family (Hsp40) member C2)

microRNA: hsa-miR-141-5p
